Glabric acid
KEGG compound C17764

[Properties]
* Formula: C30H46O5
* Exact mass: 486.3345
* Mol weight: 486.68

[Cross-references]
* PubChem: 96024087
* ChEBI: 81322
